Cysteine biosynthesis from homoserine
Saccharomyces cerevisiae pathway, WikiPathways WP256
Classified as: cysteine metabolic pathway

O-Acetyl-L-homoserine sulfhydrylase participates in an alternative pathway of L-homocysteine synthesis. Cysteine can then be produced by the reverse transsulfuration pathway, which involves the conversion of homocysteine to cysteine with the help of a cystathionine intermediate. This process takes place in two steps: First, cystathionine-synthase (Cys4p) catalyzes a -displacement reaction, whereby the thiol group of homocysteine replaces the hydroxyl group of serine, resulting in the formation of cystathionine. Second, cystathionine-lyase (Cys3p) catalyzes an ,-elimination reaction, which hydrolyzes cystathionine to generate cysteine, -ketobutyrate, and ammonia.

How the pathway is wired:
- homoserine + acetyl-CoA is converted to O-Acetyl-L-homoserine + Coenzyme A (catalysed by MET2)
- O-Acetyl-L-homoserine + H₂S is converted to homocysteine + acetate (catalysed by MET17)
- homocysteine + L-serine is converted to cystathionine + H₂O (catalysed by CYS4)
- cystathionine + (2-oxobutanoate, NH₃) is converted to L-cysteine + H₂O (catalysed by CYS3)

Members (4): CYS4, MET17, MET2, CYS3

Compounds: H₂S (CHEBI:16136), H₂O (CHEBI:15377), O-Acetyl-L-homoserine (CHEBI:16288), homocysteine (CAS 6027-13-0), cystathionine (CAS 56-88-2), L-cysteine (CAS 52-90-4), acetate (CAS 64-19-7), 2-oxobutanoate (HMDB0000005), NH₃ (HMDB0000051), homoserine (CAS 672-15-1), acetyl-CoA (CAS 72-89-9), L-serine (CAS 56-45-1), Coenzyme A (CAS 64885-97-8)